Ligand: urocortin 2
Type: peptide

Targets:
CRF2 receptor [Crhr2] (agonist, full agonist; pKd 8.7; rat; PMID 11416224)
CRF2 receptor [Crhr2] (agonist, full agonist; pKd 9.2; mouse; PMID 11416224)